Type: protein
Organism: Homo sapiens

Curated causal relations that act on it:
- RXRA (Retinoic acid receptor RXR-alpha) up-regulates [this protein] by binding.
  Evidence (PMID 14993927; Homo sapiens): We provide genetic and molecular evidence that cholesterol homeostasis in scs does not require pparalpha and beta, but depends upon the tif2 coactivator and rxrbeta/lxrbeta heterodimers, in which rxrbeta af-2 is transcriptionally active.
- RXRB (Retinoic acid receptor RXR-beta) up-regulates [this protein] by binding.
  Evidence (PMID 14993927; Homo sapiens): We provide genetic and molecular evidence that cholesterol homeostasis in scs does not require pparalpha and beta, but depends upon the tif2 coactivator and rxrbeta/lxrbeta heterodimers, in which rxrbeta af-2 is transcriptionally active.
- NR0B2 (Nuclear receptor subfamily 0 group B member 2) represses the expression of [this protein] by transcriptional regulation (indirect).
  Evidence (PMID 12198243; Homo sapiens, CACO-2 cell): Here we show that shp can interact with the liver x receptors lxr? (nr1h3) and lxr? ([this protein]), as demonstrated by glutathione-s-transferase pull-down assays, mammalian two-hybrid, and coimmunoprecipitation experiments. In transfection assays, shp inhibits the expression of an artificial reporter driven by an lxr-response element and represses the transcriptional activation by lxr of the human atp-binding cassette transporter 1 (abca1) promoter. T

Regulated entity: NR1H2
Identifier: P55055
Protein name: Oxysterols receptor LXR-beta